Reaction: UDP-glucose:glycogen 4-alpha-D-glucosyltransferase
KEGG reaction R00292

Equation
UDP-glucose + Amylose <=> UDP + Amylose

Compounds
  UDP (C00015, C9H14N2O12P2)
  UDP-glucose (C00029, C15H24N2O17P2)
  Amylose (C00718, (C6H10O5)n)

Substrate-product pairs
  UDP / UDP-glucose (RC00005)

Pathways
  Starch and sucrose metabolism (map00500)
  Metabolic pathways (map01100)
  Biosynthesis of secondary metabolites (map01110)

Modules
  Glycogen biosynthesis, glucose-1P => glycogen/starch (M00854)

Enzymes
  glycogen(starch) synthase (EC 2.4.1.11)
  NDP-glucose---starch glucosyltransferase (EC 2.4.1.242)

Orthologs
  glycogen synthase (GYS, K00693): human GYS1, GYS2; budding yeast GSY1, GSY2
  glycogenin (GYG1, GYG2, K00750): human GYG1, GYG2; budding yeast GLG2, GLG1
  granule-bound starch synthase (WAXY, K13679): Arabidopsis GBSS1
  glycogen synthase (K16150)
  glycogen phosphorylase/synthase (K16153)
  glycogen synthase (glgA, K20812)

Comment
  GYS requires glycogenin for priming.
  Same as: R06051

Cross-references
  RHEA: 18552
